dTDP-4-oxo-6-deoxy-D-allose (cpd08723) in ModelSEED biochemistry

formula C16H22N2O15P2, charge -2, mass 544.0; SMILES Cc1cn([C@H]2C[C@H](O)[C@@H](COP(=O)([O-])OP(=O)([O-])O[C@H]3O[C@H](C)C(=O)[C@@H](O)[C@H]3O)O2)c(=O)[nH]c1=O; InChIKey PSXWNITXWWECNY-MCPUFDOLSA-L

Synonyms: dTDP-4-dehydro-6-deoxy-alpha-D-allose; dTDP-4-dehydro-6-deoxy-alpha-D-allose(2-); dTDP-4-dehydro-6-deoxy-alpha-D-gulose; thymidine 5'-[3-(6-deoxy-alpha-D-ribo-hexopyranos-4-ulosyl) diphosphate]

KEGG C11926; MetaCyc CPD-15548; ChEBI 76253

Formed in:
- dTDP-4-oxo-6-deoxy-D-glucose <=> dTDP-4-oxo-6-deoxy-D-allose (rxn04299, EC 5.1.3.27)
- dTDP-6-deoxy-D-allose => 2 H+ + dTDP-4-oxo-6-deoxy-D-allose (rxn04300)
- NAD + dTDP-6-deoxy-D-allose <=> NADH + H+ + dTDP-4-oxo-6-deoxy-D-allose (rxn39720, EC 1.1.1.364)
- NADP + dTDP-6-deoxy-D-allose <=> NADPH + H+ + dTDP-4-oxo-6-deoxy-D-allose (rxn40331)
- dTDP-6-deoxy-D-allose + NAD-P-OR-NOP <=> H+ + dTDP-4-oxo-6-deoxy-D-allose + NADH-P-OR-NOP (rxn40699, EC 1.1.1.364)